microRNA: hsa-miR-143-3p
Species: Homo sapiens
Database: miRTarBase
Content: experimentally tested microRNA to target interactions; genes are those of the organism named

Repressed targets with strong evidence (66):
- ABL2 (ABL proto-oncogene 2, non-receptor tyrosine kinase): Luciferase reporter assay, Western blotting, qRT-PCR; PMID 32196963
- AKT1 (AKT serine/threonine kinase 1): Luciferase reporter assay, qRT-PCR, Western blot (site GUCACCAGCUAUCUGUCAUCUCU); PMID 23104321
- AKT2 (AKT serine/threonine kinase 2): Luciferase reporter assay, Microarray, qRT-PCR, Western blot; PMID 28404925
- ATG2B (autophagy related 2B): Luciferase reporter assay, Western blotting; PMID 33760149
- BAG3 (BAG cochaperone 3): Immunohistochemistry, Luciferase reporter assay, Western blot; PMID 26541455
- BCL2 (BCL2 apoptosis regulator): Western blot (site UUAAAAAAAUACAUGCAUCUCAG); Western blot; Luciferase reporter assay, Microarray, qRT-PCR, Western blot (site CAUCUCA); Immunofluorescence, Immunohistochemistry, Luciferase reporter assay, qRT-PCR, Western blot; PMID 23276710, 19843160, 22160209, 25492481
- BRAF (B-Raf proto-oncogene, serine/threonine kinase): Luciferase reporter assay, qRT-PCR, Western blot; PMID 23128394
- BRD2 (bromodomain containing 2): Western blotting, qRT-PCR (site UGCUGUGACACUUCUUCAUCUCA); PMID 38463605
- CARMN (cardiac mesoderm enhancer-associated non-coding RNA): Luciferase reporter assay, Western blotting, RNA-seq, Immunofluorescence, qRT-PCR; PMID 34162418
- CCN2 (cellular communication network factor 2): Luciferase reporter assay; Luciferase reporter assay, qRT-PCR, Western blot; PMID 27075467, 27398154
- CD44 (CD44 molecule (IN blood group)): Luciferase reporter assay, qRT-PCR, Western blot; Luciferase reporter assay, qRT-PCR, Western blot (site UCAUCUCA); qRT-PCR, Western blot; PMID 23128394, 27121210, 26722463
- COL1A1 (collagen type I alpha 1 chain): Immunoblot, Luciferase reporter assay, qRT-PCR, Other, Microarray; PMID 21427707
- COL3A1 (collagen type III alpha 1 chain): In situ hybridization, qRT-PCR, Western blot; PMID 24283360
- CYP2C9 (cytochrome P450 family 2 subfamily C member 9): EMSA, Luciferase reporter assay, qRT-PCR, Western blot; PMID 25704921
- DDX6 (DEAD-box helicase 6): Immunofluorescence, Luciferase reporter assay, qRT-PCR, Western blot; PMID 23932921
- DNMT3A (DNA methyltransferase 3 alpha): qRT-PCR, Luciferase reporter assay, Western blot (site GGGCTTTGCCTTGCGAAAAGGGTTGGACATCATCTC); Luciferase reporter assay, qRT-PCR, Western blot; real time qRT-PCR, Luciferase reporter assay, Western blot, Other, qRT-PCR; real time qRT-PCR, Luciferase reporter assay, Western blot, Other, qRT-PCR (site GAUGUCACGAAGUAGAGU); PMID 19638978, 24218337, 20026422, 33589600
- DTNB (dystrobrevin beta): Luciferase reporter assay, qRT-PCR, Western blot; PMID 27223470
- EZH2 (enhancer of zeste 2 polycomb repressive complex 2 subunit): Immunoprecipitaion (IP), Luciferase reporter assay, qRT-PCR, Western blotting; PMID 33589600
- FHIT (fragile histidine triad diadenosine triphosphatase): Luciferase reporter assay (site GAAAAUGCAGUUUCUUCAUCUCA); PMID 21711110
- FNDC3B (fibronectin type III domain containing 3B): Luciferase reporter assay, qRT-PCR, Western blot (site ACCCAAAAACCATAAUCATCTCT); Luciferase reporter assay, qRT-PCR, Western blot, Other; PMID 19472311, 19935707, 20026422
- FNDC5 (fibronectin type III domain containing 5): Luciferase reporter assay, Western blotting (site GUAGAGU); PMID 37815745
- FSCN1 (fascin actin-bundling protein 1): Luciferase reporter assay, qRT-PCR, Western blot; Western blot, Luciferase reporter assay, qRT-PCR, rna-seq; PMID 22457808, 32027760
- FSTL1 (follistatin like 1): Luciferase reporter assay, Western blotting, qRT-PCR (site cuccagcauccacgCAUCUCu); PMID 33709299
- GABARAPL1 (GABA type A receptor associated protein like 1): Luciferase reporter assay, qRT-PCR, Western blot (site 5'ACAUGACAUUUCAAUUCAUCUCU3', 5'ACAUGACAUUUCAAUCUGCUAUU3'); PMID 26349981
- HK2 (hexokinase 2): Luciferase reporter assay (site GAUGAAUAGCGAAUCAUCUCAAAUCCUUGAGC, GAUGAAUAGCGAAAAAUCCUUGAGC); Luciferase reporter assay (site CGGGGTGTGATGAATAGCGAATCTCTCAAATCCTTGAGC, CGGGGTGTGATGAATAGCGAATCATCTCAAATCCTTGAGC); Luciferase reporter assay (site UCAUCUCA, AGAUGAGA); Luciferase reporter assay; Luciferase reporter assay, qRT-PCR, Western blot (site GUGAUGAAUAGCGAAUCAUCUCA, UUUCCAAAAAGGAACACUGGAAA); Luciferase reporter assay, Western blotting, qRT-PCR, RNA pull down assay (site GAUGAAUAGCGAAUCAUCUCA); PMID 22354042, 22691140, 22593586, 23376635, 24033605, 35070838
- HNF4A (hepatocyte nuclear factor 4 alpha): Luciferase reporter assay (site CUAAGGGCCACAUCCCACUGCCA, GGCAUCUGACAUGCAUCAUCUCA); PMID 23298640
- HRAS (HRas proto-oncogene, GTPase): Luciferase reporter assay, Northern blot, qRT-PCR (site CCCTATTCTGTGTTTTATCT); qRT-PCR, In situ hybridization, Western blot; Luciferase reporter assay, Northern blot, qRT-PCR, Other, In situ hybridization, Western blot; PMID 21276449, 25477374, 19638978
- IGF1R (insulin like growth factor 1 receptor): Immunofluorescence, Immunohistochemistry, LacZ reporter assay, qRT-PCR, Western blot; Immunofluorescence, Immunohistochemistry, LacZ reporter assay, qRT-PCR, Western blot, microarray; PMID 25492481, 32368046
- IL13RA1 (interleukin 13 receptor subunit alpha 1): qRT-PCR, Western blot; Luciferase reporter assay, qRT-PCR, Western blot; PMID 23965966, 27048505
- ITGB1 (integrin subunit beta 1): qRT-PCR, Western blot; PMID 26722463
- ITGB4 (integrin subunit beta 4): qRT-PCR, Western blot; PMID 26722463
- ITM2B (integral membrane protein 2B): Luciferase reporter assay, Western blotting, RNA-seq, qRT-PCR, Flow cytometry (site GCUUUACUAUCUUUUCAUCUCA); PMID 33061450
- KLF5 (KLF transcription factor 5): Luciferase reporter assay, qRT-PCR, Western blot; PMID 23128394
- KRAS (KRas proto-oncogene, GTPase): qRT-PCR, Western blot; Luciferase reporter assay, qRT-PCR, Microarray (site UGUUAAAAGAAGUCAUCUCAA, AAGTTACAGTTTGCACAAGTTCATCTCAT); Western blot (site UCAUGUUAAAAGAAGUCAUGUGA, ACAGUUUGCACAAGUUCAUCUCA); Luciferase reporter assay, qRT-PCR, Western blot; qRT-PCR, Western blot, Luciferase reporter assay, Microarray, Other; PMID 19157460, 19137007, 23276710, 23128394, 33825830
- KRT80 (keratin 80): Luciferase reporter assay, Western blotting, Immunohistochemistry (IHC), RNA-seq; PMID 32623445
- LIMK1 (LIM domain kinase 1): Luciferase reporter assay, Western blot (site GCUCAGCCCCUGCAGUCAUCUCA); PMID 25003638
- LINC00511 (long independently transcribed non-coding RNA 511): Immunoprecipitaion (IP), In situ hybridization, Luciferase reporter assay, Microarray, qRT-PCR, Western blotting (site gaaaUACAAGGC); PMID 33898446
- MACC1 (MET transcriptional regulator MACC1): Luciferase reporter assay, qRT-PCR, Western blot (site CCG CTCGAG CACCAGTAAAACAAGGAACTTG, TTAAAATTTCCTACTTGTGTATAGAAATGGAAAG); PMID 22533346
- MAPK7 (mitogen-activated protein kinase 7): In situ hybridization, qRT-PCR, Western blot; Western blot, Luciferase reporter assay, Western blot;Other (site UGGAUUAUUCUGCAGGUUCAUCUCA); Luciferase reporter assay, Western blot (site AUUAUUCUGCAGGUUCAUCUCAGA); qRT-PCR, Western blot; Luciferase reporter assay, Microarray, Northern blot, qRT-PCR, Western blot; Luciferase reporter assay, qRT-PCR, Western blot; Western blot (site GAUUAUUCUGCAGGUUCAUCUCA); Western blot; Luciferase reporter assay, qRT-PCR, Western blot (site AGUUACUCUGCAGGU--UCAUCUCA); qRT-PCR, In situ hybridization, Western blot; In situ hybridization, qRT-PCR, Western blot, Luciferase reporter assay, Microarray, Northern blot, Other, Western blot;Other; PMID 17504027, 19464056, 19855844, 17892514, 15504739, 16966691, 16969504, 21901135, 23276710, 19843160, 22374674, 25477374 and 3 more
- MCM3AP-AS1 (MCM3AP antisense RNA 1): Immunoprecipitaion (IP), Luciferase reporter assay, qRT-PCR (site CAUCCACUGAGCCUUCAUCUCC); PMID 32945454
- MDM2 (MDM2 proto-oncogene): Luciferase reporter assay (site gagtgcagtggagtgatctcg, GAGTGCAGTGGAGTGTAGAGT); PMID 22330136
- MMP13 (matrix metallopeptidase 13): Western blot;Microarray; Luciferase reporter assay; PMID 21427707, 23732700
- MMP14 (matrix metallopeptidase 14): qRT-PCR, Western blot; PMID 26722463
- MMP2 (matrix metallopeptidase 2): qRT-PCR, Western blot; PMID 26722463
- MMP9 (matrix metallopeptidase 9): qRT-PCR, Western blot; PMID 26722463
- MYO6 (myosin VI): qRT-PCR, Luciferase reporter assay, Western blot; Western blot; qRT-PCR, Luciferase reporter assay, Western blot, Other, microarray, rna-seq; PMID 20353999, 19843160, 19464056, 31955010, 31954329, 21113671, 16969504, 19439999, 17892514
- NFATC1 (nuclear factor of activated T cells 1): Luciferase reporter assay, qRT-PCR, Western blot (site GAAUCUUCCAGUCUGUCAUCUCA, GAAUCUUCCUGUCUGUCAAGUCA); PMID 27639060
- NFKB2 (nuclear factor kappa B subunit 2): qRT-PCR, Western blot; PMID 26722463
- NR2C2 (nuclear receptor subfamily 2 group C member 2): Luciferase reporter assay, qRT-PCR, Western blot (site CUUUAUUCUUGUAUCUCAUCUCA); Luciferase reporter assay, Western blot (site CUUUAUUCUUGUAAUCUCAUCUC, CUUUAUUCUUGUAAUCAGUAGAG); PMID 24105952, 28194669
- OSBPL8 (oxysterol binding protein like 8): Western blot; PMID 25596532
- PCAT19 (prostate cancer associated transcript 19): Luciferase reporter assay, qRT-PCR (site CAGCAUGGCUGACUUCAUCUCG); PMID 35095999
- PCMT1 (protein-L-isoaspartate (D-aspartate) O-methyltransferase): Immunoprecipitaion (IP), In situ hybridization, Luciferase reporter assay, Microarray, qRT-PCR, Western blotting (site AUUACAGUGGAUUGCUCAUCUCA); PMID 33898446
- PRRT2 (proline rich transmembrane protein 2): Luciferase reporter assay; PMID 24070896
- PTGS2 (prostaglandin-endoperoxide synthase 2): Luciferase reporter assay; Luciferase reporter assay, qRT-PCR, Western blot (site AAUACUUCUUUUCCACAUCUCAU); PMID 21790228, 24105952
- RREB1 (ras responsive element binding protein 1): Immunohistochemistry, Luciferase reporter assay, qRT-PCR, Western blot; PMID 22751122
- SACK1F (scaffolding CK1 anchoring protein F): Immunofluorescence, Luciferase reporter assay, qRT-PCR, Western blot; PMID 26758433
- SCHLAP1 (SWI/SNF complex antagonist associated with prostate cancer 1): Immunoprecipitaion (IP), Luciferase reporter assay, qRT-PCR, Western blotting; PMID 33589600
- SDC1 (syndecan 1): Luciferase reporter assay, qRT-PCR, Western blot (site CCCAGCCCAGGGCUCCUGCACU); PMID 24722758
- SERPINE1 (serpin family E member 1): Immunoblot, Luciferase reporter assay, qRT-PCR, Western blot (site AAGAAACACCCTTTCATCTCA); Luciferase reporter assay, Western blot (site GGAAGAAACACCCUUUCAUCUCA); PMID 22108519, 26817521
- SLC25A15 (solute carrier family 25 member 15): Luciferase reporter assay, qRT-PCR; PMID 31733095
- SOX2 (SRY-box transcription factor 2): Immunofluorescence, Immunoprecipitaion (IP), In situ hybridization, Luciferase reporter assay, Western blotting; PMID 33859759
- STMN1 (stathmin 1): Luciferase reporter assay, Microarray, qRT-PCR, Western blotting; PMID 33991434
- TLR2 (toll like receptor 2): qRT-PCR, Western blot; PMID 26722463
- TNF (tumor necrosis factor): Luciferase reporter assay, qRT-PCR; PMID 23804075
- UCA1 (urothelial cancer associated 1): Luciferase reporter assay, Immunoprecipitaion (IP), Immunohistochemistry (IHC), RNA-seq, qRT-PCR, Flow cytometry; PMID 31954329
- VASH1 (vasohibin 1): Luciferase reporter assay, Western blotting, qRT-PCR, In situ hybridization; PMID 31823788

Tested and not found to be a functional target (1):
- JAG1 (jagged canonical Notch ligand 1): Immunoprecipitaion, Luciferase reporter assay, Microarray, qRT-PCR, Western blot; PMID 21685392

Weak evidence from ELISA, Microarray, qRT-PCR, PMID 28270439 (1):
- PIK3R1 (phosphoinositide-3-kinase regulatory subunit 1)

Weak evidence from HITS-CLIP, PMID 19536157 (3):
PNPO, GLUL, ABAT

Weak evidence from HITS-CLIP, PMID 21572407 (2):
- ORAI2 (ORAI calcium release-activated calcium modulator 2)
- RRP7A (ribosomal RNA processing 7 homolog A)

Weak evidence from HITS-CLIP, PMID 22927820 (2):
- ACOT9 (acyl-CoA thioesterase 9)
- GJD2 (gap junction protein delta 2)

Weak evidence from HITS-CLIP, PMID 23313552 (5):
MIER3, RPS19, RAB33B, PPIL4, SFT2D2

Weak evidence from HITS-CLIP, PMID 23706177 (1):
MYPN

Weak evidence from HITS-CLIP, PMID 23824327 (42):
FSD2 KIAA0930 CREG2 CERS4 ELP2 NUDT3 SKAP2 THAP1 ZNF429 IKZF3 LRAT GARIN1A ZNF573 FAXC ZNF440 NUBPL MYCBP SLC25A33 ANKRD9 C1orf50 OAS3 DCTN6 PRR23A GALNT6 TTC38
TIMM8A CCR6 RUNDC1 SLC25A16 LRRC2 UBE2V2 TRIM71 IL10RB HYPK FGD6 SLC35F6 SCN2B PLEKHA1 GTF2H5 C2orf15 NPR1 ADH5

Weak evidence from HITS-CLIP, PMID 27418678 (34):
AKR7A2, ANKS4B, APOL6, CCDC170, COX6B1, ELMOD1, EPB42, FAM241A, GLB1L, GMEB1, H2BC8, HOOK3, JAKMIP2, KCNJ3, LILRB1, MAGT1, MCOLN2, METAP1, MTA3, NOS1, NUCB1, OSTF1, POLR3A, RNF125, SNX2,
SP110, STAR, SWSAP1, TECPR1, TRMT2B, ZBTB37, ZNF426, ZNF708, ZNF878

Weak evidence from HITS-CLIP, PMID 28735896 (1):
AIRE

Weak evidence from Microarray, PMID 17875710 (1):
MT-CO2

Weak evidence from Microarray, PMID 22942087 (9):
CHST10, COL5A1, COL5A2, ERBB3, CTNND1, SMAD3, MAPK1, PDGFRA, MAP3K7

Weak evidence from PAR-CLIP, PMID 20371350 (6):
ZNF277 COMMD2 IGFBP5 IER5 SLC30A9 CENPP

Weak evidence from PAR-CLIP, PMID 21572407 (5):
- ZNF264 (zinc finger protein 264)
- NFYB (nuclear transcription factor Y subunit beta)
- BTF3L4 (basic transcription factor 3 like 4)
- STOX2 (storkhead box 2)
- ZBTB44 (zinc finger and BTB domain containing 44)

Weak evidence from PAR-CLIP, PMID 22012620 (3):
GGA2, RPS27, YWHAB

Weak evidence from PAR-CLIP, PMID 22100165 (8):
VOPP1 LRIT3 PGLS NAPEPLD PAPPA MIR9-1HG CASP5 FAM120AOS

Weak evidence from PAR-CLIP, PMID 22291592 (1):
ZNF607

Weak evidence from PAR-CLIP, PMID 23446348 (11):
SPTLC2, XIAP, ENO4, USP42, PHAX, OR7D2, ADAMTS4, SAMD8, DBT, CMPK1, CALM3

Weak evidence from PAR-CLIP, PMID 23592263 (25):
- NCKAP1 (NCK associated protein 1)
- SGPL1 (sphingosine-1-phosphate lyase 1)
- KAT7 (lysine acetyltransferase 7)
- GXYLT1 (glucoside xylosyltransferase 1)
- RBM27 (RNA binding motif protein 27)
- YARS1 (tyrosyl-tRNA synthetase 1)
- PPP2R5E (protein phosphatase 2 regulatory subunit B'epsilon)
- SECISBP2L (SECIS binding protein 2 like)
- SLC25A25 (solute carrier family 25 member 25)
- KLK10 (kallikrein related peptidase 10)
- NFIC (nuclear factor I C)
- SLC2A14 (solute carrier family 2 member 14)
- RAB22A (RAB22A, member RAS oncogene family)
- GLRA3 (glycine receptor alpha 3)
- TAF1D (TATA-box binding protein associated factor, RNA polymerase I subunit D)
- PLEKHM3 (pleckstrin homology domain containing M3)
- HAAO (3-hydroxyanthranilate 3,4-dioxygenase)
- PRRC2B (proline rich coiled-coil 2B)
- ZC3HAV1L (ZC3HAV1 like)
- BBC3 (BCL2 binding component 3)
- CSRNP2 (cysteine and serine rich nuclear protein 2)
- RER1 (retention in endoplasmic reticulum sorting receptor 1)
- TFPI (tissue factor pathway inhibitor)
- UCK2 (uridine-cytidine kinase 2)
- SYT7 (synaptotagmin 7)

Weak evidence from PAR-CLIP, PMID 24398324 (1):
TUBB2A

Weak evidence from PAR-CLIP, PMID 26701625 (14):
PLCD3, SMARCD2, OAZ1, EEIG1, CTXN1, TMEM214, TTYH3, RCOR1, CLEC17A, AGAP1, LMNB2, TULP3, CDC25B, PPP2R2A

Weak evidence from PAR-CLIP, PMID 27292025 (5):
- ATP6V0E1 (ATPase H+ transporting V0 subunit e1)
- DNTTIP2 (deoxynucleotidyltransferase terminal interacting protein 2)
- PDGFB (platelet derived growth factor subunit B)
- TERT (telomerase reverse transcriptase)
- TMEM33 (transmembrane protein 33)
